Organism: Bacillus subtilis 168
Source: SubtiWiki

Genes in order:
1. ycnK (BSU_03960): transcription repressor, DeoR family
2. ycnJ (BSU_03950): copper transporter
3. ycnI (BSU_03940): copper-binding protein

Repressed by: abrB, ycnK
Sigma factor: sigA

Operon: ycnK to ycnI operon
